Pseudomonas aeruginosa PA14 (BioModels MODEL2205090001): Transport reactions (part 1 of 4)
Organism: Pseudomonas aeruginosa UCBPP-PA14
499 reactions and 486 genes.
The model assigns no subsystems; reactions are grouped by the KEGG pathway of their KEGG reaction, so a group may be only a fragment of its pathway.

reaction | equation | compartment | EC | gene rule | PMID
2AGPE140tipp: 2-Acyl-sn-glycero-3-phosphoethanolamine (n-C14:0) transporter via facilitated diffusion (periplasm) | 2-Acyl-sn-glycero-3-phosphoethanolamine (n-C14:0) [periplasm] → 2-Acyl-sn-glycero-3-phosphoethanolamine (n-C14:0) [cytosol] | several | - | PA14_21750 | -
2AGPE141tipp: 2-Acyl-sn-glycero-3-phosphoethanolamine (n-C14:1) transporter via facilitated diffusion (periplasm) | 2-Acyl-sn-glycero-3-phosphoethanolamine (n-C14:1) [periplasm] → 2-Acyl-sn-glycero-3-phosphoethanolamine (n-C14:1) [cytosol] | several | - | PA14_21750 | -
2AGPG140tipp: 2-Acyl-sn-glycero-3-phosphoglycerol (n-C14:0) transporter via facilitated diffusion (periplasm) | 2-Acyl-sn-glycero-3-phosphoglycerol (n-C14:0) [periplasm] → 2-Acyl-sn-glycero-3-phosphoglycerol (n-C14:0) [cytosol] | several | - | PA14_21750 | -
2AGPG141tipp: 2-Acyl-sn-glycero-3-phosphoglycerol (n-C14:1) transporter via facilitated diffusion (periplasm) | 2-Acyl-sn-glycero-3-phosphoglycerol (n-C14:1) [periplasm] → 2-Acyl-sn-glycero-3-phosphoglycerol (n-C14:1) [cytosol] | several | - | PA14_21750 | -
3_4DHBZt2: Protocatechuate outher membrane transport | 3,4-Dihydroxybenzoate [extracellular space] ⇌ 3,4-Dihydroxybenzoate [periplasm] | several | - | PA14_03590 | -
3_4DHBZ1t_pp: 3,4DHBZ1t LPAREN pp RPAREN | H+ [periplasm] + 3,4-Dihydroxybenzoate [periplasm] ⇌ H+ [cytosol] + 3,4-Dihydroxybenzoate [cytosol] | several | - | PA14_02900 | -
3HOXPACt2pp: HPA permease | H+ [periplasm] + 3 Hydroxyphenylacetic acid [periplasm] → H+ [cytosol] + 3 Hydroxyphenylacetic acid [cytosol] | several | - | PA14_10600 | -
3MBtex: 3-methylbutanoic acid transport via diffusion (extracellular to periplasm) | 3-Methylbutanoic acid [extracellular space] ⇌ 3-Methylbutanoic acid [periplasm] | several | - | G_PA14_16630 or G_PA14_26560 | -
3MBt2pp: H+/Isovalerate symport (periplasm) | H+ [periplasm] + 3-Methylbutanoic acid [periplasm] → H+ [cytosol] + 3-Methylbutanoic acid [cytosol] | several | - | - | -
3OXOADPt_ex: 3OXOADPt LPAREN ex RPAREN | 3-Oxoadipate [extracellular space] ⇌ 3-Oxoadipate [periplasm] | several | - | - | -
3OXOADPt_pp: 3OXOADPt LPAREN pp RPAREN | H+ [periplasm] + 3-Oxoadipate [periplasm] ⇌ H+ [cytosol] + 3-Oxoadipate [cytosol] | several | - | PA14_02810 | -
3PEPTabcpp: Tripeptide (LalaDgluMdap) transport via ABC system (periplasm) | ATP [cytosol] + H2O [cytosol] + L-alanine-D-glutamate-meso-2,6-diaminoheptanedioate [periplasm] → L-alanine-D-glutamate-meso-2,6-diaminoheptanedioate [cytosol] + ADP [cytosol] + H+ [cytosol] + Phosphate [cytosol] | several | - | PA14_41130 or PA14_41140 or PA14_41150 or PA14_41160 | -
4HBZtex: 4-Hydroxybenzoate transport (extracellular) | 4-Hydroxybenzoate [extracellular space] ⇌ 4-Hydroxybenzoate [periplasm] | several | - | PA14_02980 | -
UHBZ1t_pp: UHBZ1t LPAREN pp RPAREN | H+ [periplasm] + 4-Hydroxybenzoate [periplasm] ⇌ 4-Hydroxybenzoate [cytosol] + H+ [cytosol] | several | - | PA14_32660 or PA14_02900 | -
4PEPTabcpp: Tetrapeptide (LalaDgluMdapDala) transport via ABC system (periplasm) | ATP [cytosol] + H2O [cytosol] + L-alanine-D-glutamate-meso-2,6-diaminoheptanedioate-D-alanine [periplasm] → L-alanine-D-glutamate-meso-2,6-diaminoheptanedioate-D-alanine [cytosol] + ADP [cytosol] + H+ [cytosol] + Phosphate [cytosol] | several | - | PA14_41130 or PA14_41140 or PA14_41150 or PA14_41160 | -
ABUTtex: 4-aminobutyrate transport via diffusion (extracellular to periplasm) | 4-Aminobutanoate [extracellular space] ⇌ 4-Aminobutanoate [periplasm] | several | - | - | -
ABUTt2pp: 4-aminobutyrate transport in via proton symport (periplasm) | 4-Aminobutanoate [periplasm] + H+ [periplasm] → 4-Aminobutanoate [cytosol] + H+ [cytosol] | several | - | PA14_01580 | -
ACGAptspp: N-Acetyl-D-glucosamine transport via PEP:Pyr PTS  (periplasm) | Phosphoenolpyruvate [cytosol] + N-Acetyl-D-glucosamine [periplasm] → N-Acetyl-D-glucosamine 6-phosphate [cytosol] + Pyruvate [cytosol] | several | 2.7.3.9 | PA14_04410 and PA14_15780 and PA14_57980 and PA14_15790 | -
PYRt2rpp: Pyruvate reversible transport via proton symport (periplasm) | H+ [periplasm] + Pyruvate [periplasm] ⇌ H+ [cytosol] + Pyruvate [cytosol] | several | - | - | -
ACONCtex: Cisaconitat transport via diffusion extracellular to periplasm | Cis-Aconitate [extracellular space] ⇌ Cis-Aconitate [periplasm] | several | - | PA14_54520 | -
ACONCtupp: Cisaconitate transport periplasm | Cis-Aconitate [periplasm] → Cis-Aconitate [cytosol] | several | - | PA14_54540 and PA14_54570 and PA14_54550 | -
ACtex: Acetate transport via diffusion (extracellular to periplasm) | Acetate [extracellular space] ⇌ Acetate [periplasm] | several | - | G_PA14_16630 or G_PA14_26560 | -
ACt4pp: Na+/Acetate symport (periplasm) | Acetate [periplasm] + Sodium [periplasm] ⇌ Acetate [cytosol] + Sodium [cytosol] | several | - | PA14_22350 | -
ADEtex: Adenine transport via diffusion (extracellular to periplasm) | Adenine [extracellular space] ⇌ Adenine [periplasm] | several | - | - | -
ADEt2rpp: Adenine transport via proton symport (reversible) (periplasm) | Adenine [periplasm] + H+ [periplasm] ⇌ Adenine [cytosol] + H+ [cytosol] | several | - | PA14_62440 | -
ADNtex: Adenosine transport via diffusion (extracellular to periplasm) | Adenosine [extracellular space] ⇌ Adenosine [periplasm] | several | - | PA14_01770 or PA14_02060 | -
ADNt2pp: Adenosine transport in via proton symport (periplasm) | Adenosine [periplasm] + H+ [periplasm] → Adenosine [cytosol] + H+ [cytosol] | several | - | - | -
AGM3Pt2pp: GlcNAc-anhMurNAc tripeptide transport in via proton symport (periplasm) | N-Acetyl-D-glucosamine(anhydrous)N-Acetylmuramyl-tripeptide [periplasm] + H+ [periplasm] → N-Acetyl-D-glucosamine(anhydrous)N-Acetylmuramyl-tripeptide [cytosol] + H+ [cytosol] | several | - | PA14_57100 | -
AGM4Pt2pp: GlcNAc-anhMurNAc tetrapeptide transport in via proton symport (periplasm) | N-Acetyl-D-glucosamine(anhydrous)N-Acetylmuramyl-tetrapeptide [periplasm] + H+ [periplasm] → N-Acetyl-D-glucosamine(anhydrous)N-Acetylmuramyl-tetrapeptide [cytosol] + H+ [cytosol] | several | - | PA14_57100 | -
AGMt2pp: GlcNAc-anhMurNAc transport in via proton symport (periplasm) | N-Acetyl-D-glucosamine(anhydrous)N-Acetylmuramic acid [periplasm] + H+ [periplasm] → N-Acetyl-D-glucosamine(anhydrous)N-Acetylmuramic acid [cytosol] + H+ [cytosol] | several | - | PA14_57100 | -
AKGtex: Alpha-ketoglutarate transport via diffusion (extracellular to periplasm) | 2-Oxoglutarate [extracellular space] ⇌ 2-Oxoglutarate [periplasm] | several | - | - | -
AKGt2rpp: 2-oxoglutarate reversible transport via symport (periplasm) | 2-Oxoglutarate [periplasm] + H+ [periplasm] ⇌ 2-Oxoglutarate [cytosol] + H+ [cytosol] | several | - | PA14_72960 | -
ALAALAabcpp: D-alanyl-D-alanine (DalaDala) transport via ABC system (periplasm) | ATP [cytosol] + H2O [cytosol] + D-Alanyl-D-alanine [periplasm] → ADP [cytosol] + D-Alanyl-D-alanine [cytosol] + H+ [cytosol] + Phosphate [cytosol] | several | - | (PA14_58420 or PA14_58350) and PA14_58440 and PA14_58450 and PA14_58470 and PA14_58490 | -
ALAtex: L-alanine transport via diffusion (extracellular to periplasm) | L-Alanine [extracellular space] ⇌ L-Alanine [periplasm] | several | - | - | -
ALAabcpp: L-alanine transport via ABC system (periplasm) | ATP [cytosol] + H2O [cytosol] + L-Alanine [periplasm] → ADP [cytosol] + L-Alanine [cytosol] + H+ [cytosol] + Phosphate [cytosol] | several | - | PA14_09180 or (PA14_09180 and PA14_14370) or (PA14_09180 and PA14_64280) | -
ALAt4pp: L-alanine transport in via sodium symport (periplasm) | L-Alanine [periplasm] + Sodium [periplasm] → L-Alanine [cytosol] + Sodium [cytosol] | several | - | PA14_35460 or PA14_31800 or PA14_17250 | -
ALLTNtex: Allantoin transport via diffusion (extracellular to periplasm) | Allantoin [extracellular space] ⇌ Allantoin [periplasm] | several | - | - | -
ALLTNt2rpp: Allantoin transport in via proton symport (periplasm) | Allantoin [periplasm] + H+ [periplasm] ⇌ Allantoin [cytosol] + H+ [cytosol] | several | - | PA14_06230 | -
ARBt3ipp: L-arabinose transport via proton antiport (periplasm) | L-Arabinose [cytosol] + H+ [periplasm] → H+ [cytosol] + L-Arabinose [periplasm] | several | - | PA14_10750 | -
ARBtex: L-arabinose transport via diffusion (extracellular to periplasm) | L-Arabinose [extracellular space] ⇌ L-Arabinose [periplasm] | several | - | - | -
ARGtex: L-arginine transport via diffusion (extracellular to periplasm) | L-Arginine [extracellular space] ⇌ L-Arginine [periplasm] | several | 3.4.21.- | PA14_51880 | -
ARGabcpp: L-arginine transport via ABC system (periplasm) | ATP [cytosol] + H2O [cytosol] + L-Arginine [periplasm] → ADP [cytosol] + L-Arginine [cytosol] + H+ [cytosol] + Phosphate [cytosol] | several | 3.6.3.21, 3.6.3.- | PA14_52750 and PA14_52770 and PA14_52780 and PA14_52790 | -
ARGORNt7pp: Arginine/ornithine antiporter (periplasm) | Ornithine [cytosol] + L-Arginine [periplasm] ⇌ L-Arginine [cytosol] + Ornithine [periplasm] | several | - | PA14_68300 or PA14_48850 | -
ARGt3pp: L-arginine transport out via proton antiport (cytoplasm to periplasm) | L-Arginine [cytosol] + H+ [periplasm] → H+ [cytosol] + L-Arginine [periplasm] | several | - | PA14_65850 | -
ARGAGMt7pp: Arginine/agmatine antiport (periplasm) | Agmatine [cytosol] + L-Arginine [periplasm] ⇌ L-Arginine [cytosol] + Agmatine [periplasm] | several | - | PA14_41010 | -
AGMPTRCtpp: Agmatine/putrescine antiporter (periplasm) | Putrescine [cytosol] + Agmatine [periplasm] ⇌ Agmatine [cytosol] + Putrescine [periplasm] | several | - | PA14_37630 | -
PTRCabcpp: Putrescine transport via ABC system (periplasm) | ATP [cytosol] + H2O [cytosol] + Putrescine [periplasm] → ADP [cytosol] + H+ [cytosol] + Phosphate [cytosol] + Putrescine [cytosol] | several | 3.6.3.31 | (PA14_07850 and PA14_07860 and PA14_07890 and PA14_07900 and PA14_07870) or (PA14_03930 and PA14_03940 and PA14_03950 and PA14_03960) or (PA14_03920 and PA14_03940 and PA14_03950 and PA14_03960) or (PA14_03940 and PA14_03950 and PA14_03960) or (PA14_03940 and PA14_03950 and PA14_03960) or (PA14_29090 and PA14_03940 and PA14_03950 and PA14_03960) or (PA14_21910 and PA14_21930 and PA14_21920 and PA14_21960) or (PA14_04250 and PA14_04240 and PA14_04230 and PA14_04220) or (PA14_17610 and PA14_17620 and PA14_17630 and PA14_17640) | -
PTRCt2pp: Putrescine transport in via proton symport | H+ [periplasm] + Putrescine [periplasm] → H+ [cytosol] + Putrescine [cytosol] | several | - | PA14_38130 or PA14_45240 | -
PTRCtex: Putrescine transport via diffusion (extracellular to periplasm) | Putrescine [extracellular space] ⇌ Putrescine [periplasm] | several | - | - | -
ORNabcpp: Ornithine transport via ABC system (periplasm) | ATP [cytosol] + H2O [cytosol] + Ornithine [periplasm] → ADP [cytosol] + H+ [cytosol] + Ornithine [cytosol] + Phosphate [cytosol] | several | 3.6.3.21, 3.6.3.- | (PA14_52750 and PA14_52770 and PA14_52780 and PA14_52790) or (PA14_68090 and PA14_68080 and PA14_68070 and PA14_68060) | -
ORNtex: Ornithine transport via diffusion (extracellular to periplasm) | Ornithine [extracellular space] ⇌ Ornithine [periplasm] | several | - | - | -
ASPtex: L-aspartate transport via diffusion (extracellular to periplasm) | L-Aspartate [extracellular space] ⇌ L-Aspartate [periplasm] | several | - | - | -
ASPabcpp: L-aspartate transport via ABC system (periplasm) | ATP [cytosol] + H2O [cytosol] + L-Aspartate [periplasm] → ADP [cytosol] + L-Aspartate [cytosol] + H+ [cytosol] + Phosphate [cytosol] | several | 3.6.3.21, 3.6.3.- | PA14_46910 and PA14_46920 and PA14_46950 and PA14_46930 | -
ATPS4rpp: ATP synthase (four protons for one ATP) (periplasm) | ADP [cytosol] + Phosphate [cytosol] + 4 H+ [periplasm] → ATP [cytosol] + 3 H+ [cytosol] + H2O [cytosol] | several | 3.6.3.14 | PA14_73260 and PA14_73310 and PA14_73230 and PA14_73240 and PA14_73300 and PA14_73290 and PA14_73250 and PA14_73280 and PA14_73320 | -
BUTSO3tex: Butanesulfonate transport via diffusion (extracellular to periplasm) | Butanesulfonate [extracellular space] ⇌ Butanesulfonate [periplasm] | several | - | PA14_03800 | -
BUTSO3abcpp: Butanesulfonate transport via ABC system (periplasm) | ATP [cytosol] + H2O [cytosol] + Butanesulfonate [periplasm] → ADP [cytosol] + Butanesulfonate [cytosol] + H+ [cytosol] + Phosphate [cytosol] | several | 3.6.3.-, 3.6.3.36 | (PA14_19540 and PA14_19580 and PA14_19570) or (PA14_12920 and PA14_12940 and PA14_12960) | -
BZtex: Benzoate transport via diffusion (extracellular to periplasm) | Benzoate [extracellular space] ⇌ Benzoate [periplasm] | several | - | G_PA14_16630 or G_PA14_26560 or G_PA14_36090 | -
BZt1pp: Benzoate transport in via proton symport (periplasm) | H+ [periplasm] + Benzoate [periplasm] → H+ [cytosol] + Benzoate [cytosol] | several | - | PA14_64750 | -
CA2tex: Calcium (Ca+2) transport via diffusion (extracellular to periplasm) | Calcium [extracellular space] ⇌ Calcium [periplasm] | several | 3.6.3.8 | G_PA14_16630 or G_PA14_26560 | -
CD2tex: Cadmium (Cd+2) transport via diffusion (extracellular to periplasm) | Cadmium [extracellular space] ⇌ Cadmium [periplasm] | several | - | G_PA14_16630 or G_PA14_26560 | -
CD2tpp: Cadmium (+2) transport in via permease (no H+) | Cadmium [periplasm] → Cadmium [cytosol] | several | - | G_PA14_57990 | -
CD2abcpp: Cadmium (Cd+2) ABC transporter (periplasm) | ATP [cytosol] + Cadmium [cytosol] + H2O [cytosol] → ADP [cytosol] + H+ [cytosol] + Phosphate [cytosol] + Cadmium [periplasm] | several | 3.6.3.46, 3.6.3.3, 3.6.3.5 | PA14_16660 | -
CD2t3pp: Cadmium (Cd+2) transport out via proton antiport (periplasm) | Cadmium [cytosol] + H+ [periplasm] → H+ [cytosol] + Cadmium [periplasm] | several | - | (PA14_31010 and PA14_31030 and PA14_31040) or (PA14_31990 and PA14_31970) | -
CD2t4pp: Cadmium (Cd+2) transport out via proton antiport (periplasm) | Cadmium [cytosol] + H+ [periplasm] + Potassium [periplasm] → H+ [cytosol] + Potassium [cytosol] + Cadmium [periplasm] | several | - | PA14_05200 | -
Kt3pp: Potassium transport out via proton antiport (periplasm) | Potassium [cytosol] + H+ [periplasm] → H+ [cytosol] + Potassium [periplasm] | several | - | PA14_48700 or PA14_66380 or PA14_72800 or PA14_72940 or (PA14_50730 and PA14_50720 and PA14_50710 and PA14_50700 and PA14_50690 and PA14_50680) | -
Kabcpp: Potassium ABC transporter (periplasm) | ATP [cytosol] + H2O [cytosol] + Potassium [periplasm] → ADP [cytosol] + H+ [cytosol] + Potassium [cytosol] + Phosphate [cytosol] | several | 3.6.3.12, 3.6.3.10 | PA14_43400 and PA14_43380 and PA14_43370 and PA14_43405 | -
NH4t4pp: Ammonium transport out via K+ antiport (periplasm) | Potassium [cytosol] + Ammonium [periplasm] → Ammonium [cytosol] + Potassium [periplasm] | several | - | PA14_69795 or PA14_24780 | -
Ktex: Potassium transport via diffusion (extracellular to periplasm) | Potassium [extracellular space] ⇌ Potassium [periplasm] | several | - | G_PA14_16630 or G_PA14_26560 | -
ZN2t4pp: Zinc transport out via antiport (periplasm) | Zinc [cytosol] + H+ [periplasm] + Potassium [periplasm] → H+ [cytosol] + Potassium [cytosol] + Zinc [periplasm] | several | - | PA14_05200 | -
Zn2tex: Zinc (Zn+2) transport via diffusion (extracellular to periplasm) | Zinc [extracellular space] ⇌ Zinc [periplasm] | several | - | G_PA14_16630 or G_PA14_26560 | -
ZN2tpp: Zinc transport in via permease (no H+) | Zinc [periplasm] → Zinc [cytosol] | several | - | PA14_57990 | -
ZN2abcpp: Zinc (Zn+2) ABC transporter, efflux (periplasm) | ATP [cytosol] + H2O [cytosol] + Zinc [cytosol] → ADP [cytosol] + H+ [cytosol] + Phosphate [cytosol] + Zinc [periplasm] | several | 3.6.3.5, 3.6.3.3 | PA14_16660 | -
ZNabcpp: Zinc (Zn+2) transport via ABC system (periplasm) | ATP [cytosol] + H2O [cytosol] + Zinc [periplasm] → ADP [cytosol] + H+ [cytosol] + Phosphate [cytosol] + Zinc [cytosol] | several | 3.6.3.5, 3.6.3.- | (PA14_72550 and PA14_72590 and PA14_72580) or (PA14_33560 and PA14_33550 and PA14_33540) | -
ZN2t3pp: Zinc (Zn+2) transport out via proton antiport (periplasm) | Zinc [cytosol] + H+ [periplasm] → H+ [cytosol] + Zinc [periplasm] | several | - | (PA14_31010 and PA14_31030 and PA14_31040) or (PA14_31990 and PA14_31970) | -
Kt2pp: Potassium transport in via proton symport (periplasm) | H+ [periplasm] + Potassium [periplasm] → H+ [cytosol] + Potassium [cytosol] | several | - | PA14_52400 or (PA14_00170 and PA14_40470) or (PA14_00170 and PA14_22690) or PA14_46240 or PA14_67630 or PA14_65040 | -
NI2t4pp: Nickel transport out via antiport (periplasm) | Nickel [cytosol] + H+ [periplasm] + Potassium [periplasm] → H+ [cytosol] + Potassium [cytosol] + Nickel [periplasm] | several | - | PA14_05200 | -
NI2tex: Nickel transport via diffusion (extracellular to periplasm) | Nickel [extracellular space] ⇌ Nickel [periplasm] | several | - | G_PA14_16630 or G_PA14_26560 | -
NI2tpp: Nickel (+2) transport in via permease (no H+) | Nickel [periplasm] → Nickel [cytosol] | several | - | PA14_69570 | -
NI2t3pp: Nickle (Ni+2) transport out via proton antiport (periplasm) | Nickel [cytosol] + H+ [periplasm] → H+ [cytosol] + Nickel [periplasm] | several | - | PA14_05200 or PA14_12610 or PA14_47430 | -
NI2uabcpp: Nickel transport via ABC system (uptake, periplasm) | ATP [cytosol] + H2O [cytosol] + Nickel [periplasm] → ADP [cytosol] + H+ [cytosol] + Nickel [cytosol] + Phosphate [cytosol] | several | 3.6.3.24 | G_PA14_25020 or G_PA14_63800 | -
FE2t4pp: Iron(II) transport out via antiport (periplasm) | Fe2+ [cytosol] + H+ [periplasm] + Potassium [periplasm] → H+ [cytosol] + Potassium [cytosol] + Fe2+ [periplasm] | several | - | (PA14_31970 and PA14_31990 and PA14_31010 and PA14_05200) or (PA14_31970 and PA14_31990 and PA14_31010 and PA14_12610) | -
FE2Gabcpp: Iron (II) transport via ABC system (GTP) (periplasm) | GTP [cytosol] + H2O [cytosol] + Fe2+ [periplasm] → Fe2+ [cytosol] + GDP [cytosol] + H+ [cytosol] + Phosphate [cytosol] | several | - | PA14_56680 | -
FE2t3pp: Iron (Fe+2) transport out via proton antiport (periplasm) | Fe2+ [cytosol] + H+ [periplasm] → H+ [cytosol] + Fe2+ [periplasm] | several | - | PA14_12610 | -
FE2tex: Iron (II) transport via diffusion (extracellular to periplasm) | Fe2+ [extracellular space] ⇌ Fe2+ [periplasm] | several | - | G_PA14_16630 or G_PA14_26560 | -
FE2tpp: Iron (+2) transport in via permease (no H+) | Fe2+ [periplasm] → Fe2+ [cytosol] | several | - | PA14_69300 | -
COBALTt4pp: Cobalt transport out via proton antiporter (periplasm) | Co2+ [cytosol] + H+ [periplasm] + Potassium [periplasm] → H+ [cytosol] + Potassium [cytosol] + Co2+ [periplasm] | several | - | PA14_05200 | -
COBALT2tex: Cobalt (Co+2) transport via diffusion (extracellular to periplasm) | Co2+ [extracellular space] ⇌ Co2+ [periplasm] | several | - | G_PA14_16630 or G_PA14_26560 | -
COBALT2tpp: Cobalt transport in via permease (no H+) | Co2+ [periplasm] → Co2+ [cytosol] | several | - | PA14_12300 or PA14_69570 | -
COBALT2t3pp: Cobalt (Co+2) transport out via proton antiport (periplasm) | Co2+ [cytosol] + H+ [periplasm] → H+ [cytosol] + Co2+ [periplasm] | several | - | (PA14_31010 and PA14_31030 and PA14_31040) or (PA14_31990 and PA14_31970) | -
COBALT2abcpp: Cobalt (Co+2) ABC transporter (periplasm) | ATP [cytosol] + Co2+ [cytosol] + H2O [cytosol] → ADP [cytosol] + H+ [cytosol] + Phosphate [cytosol] + Co2+ [periplasm] | several | 3.6.3.3, 3.6.3.5 | PA14_16660 | -
CGLYabcpp: L-Cysteinylglycine (Cys-Gly) transport via ABC system (periplasm) | ATP [cytosol] + H2O [cytosol] + Cys-Gly [periplasm] → ADP [cytosol] + Cys-Gly [cytosol] + H+ [cytosol] + Phosphate [cytosol] | several | - | (PA14_58420 or PA14_58350) and PA14_58440 and PA14_58450 and PA14_58470 and PA14_58490 | -
CHLabcpp: Choline transport via ABC system (periplasm) | ATP [cytosol] + H2O [cytosol] + Choline [periplasm] → ADP [cytosol] + Choline [cytosol] + H+ [cytosol] + Phosphate [cytosol] | several | 3.6.3.32 | (PA14_13580 and (PA14_13590 or PA14_13610) and PA14_13600) or (PA14_71000 and PA14_71020 and PA14_71030) | -
CHLt2pp: Choline transport via proton symport (periplasm) | Choline [periplasm] + H+ [periplasm] → Choline [cytosol] + H+ [cytosol] | several | - | PA14_12990 or PA14_70980 or PA14_69850 | -
CHOLS_ex: CHOLS LPAREN ex RPAREN | Choline sulfate [extracellular space] ⇌ Choline sulfate [periplasm] | several | - | G_PA14_52210 | -
CHOLSabc: Choline sulfate ABC transporter | ATP [cytosol] + H2O [cytosol] + Choline sulfate [periplasm] → ADP [cytosol] + H+ [cytosol] + Phosphate [cytosol] + Choline sulfate [cytosol] | several | - | (PA14_00340 and PA14_00360) or (PA14_13580 and (PA14_13590 or PA14_13610) and PA14_13600) | -
CITtex: Citrate transport via diffusion (extracellular to periplasm) | Citrate [extracellular space] ⇌ Citrate [periplasm] | several | - | PA14_54520 | -
CITt_kt: Citrate proton symport periplasm | Citrate [periplasm] + H+ [periplasm] → Citrate [cytosol] + H+ [cytosol] | several | - | PA14_72280 or PA14_72170 | -
CLtex: Chloride (Cl-1) transport via diffusion (extracellular to periplasm) | Chloride [extracellular space] ⇌ Chloride [periplasm] | several | - | G_PA14_16630 or G_PA14_26560 | -
CO2tex: CO2 transport via diffusion (extracellular to periplasm) | CO2 [extracellular space] ⇌ CO2 [periplasm] | several | - | PA_s0001 | -
CO2tpp: CO2 transporter via diffusion (periplasm) | CO2 [periplasm] ⇌ CO2 [cytosol] | several | - | PA_s0001 | -
CREStex: P-cresol transport vis diffusion (extra-organism to periplasm) | P-Cresol [periplasm] ⇌ P-Cresol [extracellular space] | several | - | G_PA14_33380 | -
CRNtex: L-carnitine transport via diffusion (extracellular to periplasm) | L-Carnitine [extracellular space] ⇌ L-Carnitine [periplasm] | several | - | - | -
CRNabcpp: L-carnitine transport via ABC system (periplasm) | ATP [cytosol] + H2O [cytosol] + L-Carnitine [periplasm] → ADP [cytosol] + L-Carnitine [cytosol] + H+ [cytosol] + Phosphate [cytosol] | several | 3.6.3.32 | (PA14_13580 and (PA14_13590 or PA14_13610) and PA14_13600) or (PA14_71160 and PA14_71000 and PA14_71020) | -
CRNt2rpp: L-carnitine outward transport (H+ antiport) | L-Carnitine [periplasm] + H+ [periplasm] ⇌ L-Carnitine [cytosol] + H+ [cytosol] | several | - | PA14_56470 | -
CSNtex: Cytosine transport via diffusion (extracellular to periplasm) | Cytosine [extracellular space] ⇌ Cytosine [periplasm] | several | - | - | -
CSNt2pp: Cytosine transport in via proton symport (periplasm) | Cytosine [periplasm] + H+ [periplasm] → Cytosine [cytosol] + H+ [cytosol] | several | - | PA14_05700 or PA14_46100 or PA14_67340 | -
CTBTabcpp: Crotonobetaine transport via ABC system (periplasm) | ATP [cytosol] + H2O [cytosol] + Crotonobetaine [periplasm] → ADP [cytosol] + Crotonobetaine [cytosol] + H+ [cytosol] + Phosphate [cytosol] | several | 3.6.3.32 | PA14_67280 and PA14_67270 and PA14_67400 | -
CTBTt2rpp: Cronobetaine outward transport (H+ antiport) | Crotonobetaine [periplasm] + H+ [periplasm] ⇌ Crotonobetaine [cytosol] + H+ [cytosol] | several | - | PA14_56470 | -
CU2tex: Copper (Cu+2) transport via diffusion (extracellular to periplasm) | Cu2+ [extracellular space] ⇌ Cu2+ [periplasm] | several | - | G_PA14_16630 or G_PA14_26560 | -
CU2tpp: Copper transport in via permease (no H+) | Cu2+ [periplasm] → Cu2+ [cytosol] | several | - | G_PA14_57990 | -
CU2abcpp: Copper (Cu+2) ABC transporter (periplasm) | ATP [cytosol] + Cu2+ [cytosol] + H2O [cytosol] → ADP [cytosol] + H+ [cytosol] + Phosphate [cytosol] + Cu2+ [periplasm] | several | 3.6.3.4, 3.6.3.-, 3.6.3.54 | PA14_13170 | -
CUtex: Copper (Cu+1) transport via diffusion (extracellular to periplasm) | Cu+ [extracellular space] ⇌ Cu+ [periplasm] | several | - | G_PA14_16630 or G_PA14_26560 | -
CYNTt2pp: Cyanate transport via proton symport (periplasm) | Cyanate [periplasm] + H+ [periplasm] → Cyanate [cytosol] + H+ [cytosol] | several | - | PA14_32330 or PA14_03550 | -
DARBt3ipp: D-arabinose transport via proton antiport (periplasm) | H+ [periplasm] + D Arabinose [cytosol] → H+ [cytosol] + D Arabinose [periplasm] | several | - | PA14_10750 | -
DCAtex: Decanoate transport via diffusion (extracellular to periplasm) | Decanoate (n-C10:0) [extracellular space] ⇌ Decanoate (n-C10:0) [periplasm] | several | - | PA14_47540 | -
FACOAL100t2pp: Fatty-acid-CoA ligase (decanoate transport via vectoral Co-A coupling) | ATP [cytosol] + CoA [cytosol] + Decanoate (n-C10:0) [periplasm] + H+ [periplasm] → AMP [cytosol] + Decanoyl-CoA (n-C10:0CoA) [cytosol] + H+ [cytosol] + Diphosphate [cytosol] | several | 6.2.1.-, 6.2.1.3 | PA14_21370 or PA14_21340 or PA14_31470 or PA14_13110 or PA14_48600 or PA14_43610 | -
DDCAtexi: Fatty acid (dodecanoate) transport via facilitated irreversible diffusion (extracellular to periplasm) | Dodecanoate (n-C12:0) [extracellular space] → Dodecanoate (n-C12:0) [periplasm] | several | - | PA14_47540 or PA14_60730 | -
FACOAL120t2pp: Fatty-acid-CoA ligase (dodecanoate transport via vectoral Co-A coupling) | ATP [cytosol] + CoA [cytosol] + Dodecanoate (n-C12:0) [periplasm] + H+ [periplasm] → AMP [cytosol] + Dodecanoyl-CoA (n-C12:0CoA) [cytosol] + H+ [cytosol] + Diphosphate [cytosol] | several | 6.2.1.-, 6.2.1.3 | PA14_21370 or PA14_21340 or PA14_31470 or PA14_13110 or PA14_48600 or PA14_43610 | -
D_LACtex: D-lactate transport via diffusion (extracellular to periplasm) | D-Lactate [extracellular space] ⇌ D-Lactate [periplasm] | several | - | - | -
D_LACt2pp: D-lactate transport via proton symport (periplasm) | H+ [periplasm] + D-Lactate [periplasm] ⇌ H+ [cytosol] + D-Lactate [cytosol] | several | 2.7.8.- | PA14_63080 | -
DRIBtpp: Deoxy D ribose transport via proton symport periplasm | H+ [periplasm] + Deoxyribose [periplasm] ⇌ H+ [cytosol] + Deoxyribose [cytosol] | several | - | - | -
ETHAtex: Ethanolamine transport via diffusion (extracellular) | Ethanolamine [extracellular space] ⇌ Ethanolamine [periplasm] | several | - | - | -
ETHAt2pp: Ethanolamine transport in via proton symport | Ethanolamine [periplasm] + H+ [periplasm] → Ethanolamine [cytosol] + H+ [cytosol] | several | - | PA14_45130 or PA14_11790 | -
ETHSO3tex: Ethanesulfonate transport via diffusion (extracellular to periplasm) | Ethanesulfonate [extracellular space] ⇌ Ethanesulfonate [periplasm] | several | - | PA14_03800 | -
ETHSO3abcpp: Ethanesulfonate transport via ABC system (periplasm) | ATP [cytosol] + H2O [cytosol] + Ethanesulfonate [periplasm] → ADP [cytosol] + Ethanesulfonate [cytosol] + H+ [cytosol] + Phosphate [cytosol] | several | 3.6.3.-, 3.6.3.36 | (PA14_12920 and PA14_12940 and PA14_12960) or (PA14_19540 and PA14_19580 and PA14_19570) | -
ETOHtex: Ethanol transport via diffusion (extracellular to periplasm) | Ethanol [extracellular space] ⇌ Ethanol [periplasm] | several | - | G_PA14_16630 or G_PA14_26560 | -
ETOHtrpp: Ethanol reversible transport via diffusion (periplasm) | Ethanol [periplasm] ⇌ Ethanol [cytosol] | several | - | PA_s0001 | -
FE3abcpp: Iron (III) transport via ABC system (periplasm to cytoplasm) | ATP [cytosol] + H2O [cytosol] + Fe3+ [periplasm] → ADP [cytosol] + Fe3+ [cytosol] + H+ [cytosol] + Phosphate [cytosol] | several | 3.6.3.30 | (PA14_62000 and PA14_62010 and PA14_18600) or (PA14_68900 and PA14_68890 and PA14_18600) | -